HOXC10: innate immunity interactions
Curated in InnateDB. Organism: Homo sapiens.

EGFR interacts with HOXC10 (physical association). pull down, epithelial cell, carcinoma cell line, PMID 16799092; affinity chromatography technology, PMID 16799092